HLTF
Type: protein
Organism: Homo sapiens
Identifier: Q14527
Protein name: DNA-dependent ATPase/E3 ubiquitin-protein ligase HLTF

Curated causal relations that act on it:
1. Ub:E2 (complex: E2 conjugating enzyme, Ubiquitin) up-regulates the activity of HLTF by ubiquitination.
  Evidence (PMID 34199813; Homo sapiens): The ubiquitination process is mediated sequentially by three classes of enzymes consisting of a Ub-activating enzyme E1, a Ub-conjugating enzyme E2, and a Ub ligase E3. Ub is first activated by E1 in an adenosine 5′-triphosphate (ATP)-dependent manner t
2. CHFR (E3 ubiquitin-protein ligase CHFR) destabilizes HLTF by polyubiquitination.
  Evidence (PMID 20388495; Homo sapiens, HeLa cell): CHFR functions as a ubiquitin ligase for HLTF to regulate its stability and functions. CHFR negatively regulates and ubiquitinates HLTF. Taken together, this is the first report identifying the regulatory mechanism of HLTF by CHFR, suggesting that CHFR-mediated downregulation of HLTF may help protect against cancer.